aldicarb sulfoxide
Apis mellifera, Comparative Toxicogenomics Database, MeSH C030579

Effects on cell and tissue processes:
- aldicarb sulfoxide results in decreased acetylcholine catabolic process, in Head (PMID 23386834)
- aldicarb sulfoxide results in decreased acetylcholine catabolic process, in Intestines (PMID 23386834)
